N-(2-(p-methoxyphenyl)ethyl)-N-ethyl-2-(1-pyrrolidinyl)ethylamine
Mus musculus, Comparative Toxicogenomics Database, MeSH C515441

N-(2-(p-methoxyphenyl)ethyl)-N-ethyl-2-(1-pyrrolidinyl)ethylamine binds to protein:
- Sigmar1 (PMID 16797004)
